MNXR175697: R265-RXN.c

Reaction: cyclohexa-1,5-diene-1-carbonyl-CoA (MNXM1657) + a reduced two electron carrier (MNXM36) = cyclohex-1-ene-1-carbonyl-CoA (MNXM3956) + Acceptor (MNXM8975)
Not balanced or not checked.
Compounds:
- cyclohexa-1,5-diene-1-carbonyl-CoA (MNXM1657; chebi:57374), C28H38N7O17P3S, charge -4, SMILES CC(C)(COP(=O)([O-])OP(=O)([O-])OC[C@H]1O[C@@H](N2C=NC3=C2N=CN=C3N)[C@H](O)[C@@H]1OP(=O)([O-])[O-])[C@@H](O)C(=O)NCCC(=O)NCCSC(=O)C1=CCCC=C1
- a reduced two electron carrier (MNXM36; metacycM:Donor-H2), H4*, charge 0, SMILES [H][*]([H])([H])[H]
- cyclohex-1-ene-1-carbonyl-CoA (MNXM3956; chebi:76270), C28H40N7O17P3S, charge -4, SMILES CC(C)(COP(=O)([O-])OP(=O)([O-])OC[C@H]1O[C@@H](N2C=NC3=C2N=CN=C3N)[C@H](O)[C@@H]1OP(=O)([O-])[O-])[C@@H](O)C(=O)NCCC(=O)NCCSC(=O)C1=CCCCC1
- Acceptor (MNXM8975; keggC:C00028)

The same reaction in each source database:
- ModelSEED rxn20701 (R265-RXN.c): Cyclohexa-1,5-dienecarbonyl-CoA + Donor-H2 = Cyclohex-1-ene-1-carboxyl-CoA + Acceptor
